FAM64A: innate immunity interactions
Curated in InnateDB. Organism: Homo sapiens.

APP interacts with FAM64A (physical association). protein array, PMID 21832049